# Ropeginterferon alfa-2b (INN)
KEGG drug D11027
Also called: Ropeginterferon alfa-2b (genetical recombination) (JAN); Ropeginterferon alfa-2b-njft; Besremi (TN)

Properties:
  Type: Peptide
  Sequence: PCDLPQTHSL GSRRTLMLLA QMRRISLFSC LKDRHDFGFP QEEFGNQFQK AETIPVLHEM IQQIFNLFST KDSSAAWDET LLDKFYTELY QQLNDLEACV IQGVGVTETP LMKEDSILAV RKYFQRITLY LKEKKYSPCA WEVVRAEIMR SFSLSTNLQE SLRSKE (Disulfide bridge: 2-99, 30-139)

Efficacy:
  Antineoplastic, Antiviral

Diseases:
  Polycythemia vera

Targets:
  IFNAR1
  IFNAR2

Pathways of the targets:
  Cytokine-cytokine receptor interaction (hsa04060)
  Toll-like receptor signaling pathway (hsa04620)
  JAK-STAT signaling pathway (hsa04630)
  Natural killer cell mediated cytotoxicity (hsa04650)

Class:
  Immunological agent
  DG01752  Interferone

Classification:
  Anatomical Therapeutic Chemical (ATC) classification > L ANTINEOPLASTIC AND IMMUNOMODULATING AGENTS > L03 IMMUNOSTIMULANTS > L03A IMMUNOSTIMULANTS > L03AB Interferons > L03AB15 Ropeginterferon alfa-2b
  USP drug classification > Immunological Agents > Immunostimulants > Interferons > Ropeginterferon Alfa-2b
  Therapeutic category of drugs in Japan > 4  Agents affecting cellular function > 42  Antineoplastics > 429  Miscellaneous > 4291  Other Antitumors
  Drug groups > Immunological agent > DG01752  Interferone
  Drug classes > Immunological agent > DG01752  Interferone
  Target-based classification of drugs > Signaling molecules and receptors > Cytokine receptors > Interferon receptors > IFNAR1
  Target-based classification of drugs > Signaling molecules and receptors > Cytokine receptors > Interferon receptors > IFNAR2
  New drug approvals in the USA [br08319.html] > New molecular entities and new therapeutic biological products
  New drug approvals in Europe [br08329.html] > European public assessment reports (EPAR) authorised medicine
  New drug approvals in Japan [br08318.html] > Drugs with new active ingredients
  New drug approvals in the USA, Europe and Japan [br08328.html] > Approval dates by FDA, EMA and PMDA

Comment:
  Therapeutic category: 4291
  ATC code: L03AB15
  Product: D11027<JP/US>

Cross-references:
  CAS: 1335098-50-4
  PubChem: 350078346
